# Zur regulon

Organism: Thermotoga naphthophila RKU-10
Source: RegPrecise 3
Regulator type: Transcription factor
Regulation mode: repressor
Size: 6 genes in 1 operons
Method: comparative genomics reconstruction; positions are relative to the first gene's start codon

Regulated operons:
- zur-znuA-znuC-znuB-znuR-znuS. Site: TTGCAAATGCTTTGCATTTGCAG at -31 (score 7). Genes: zur (Tnap_0752): Zinc uptake transcriptional regulator, Fur family; znuA (Tnap_0753): Zinc uptake ABC transport system, zinc-binding protein; znuC (Tnap_0754): Zinc uptake ABC transport system, ATP-binding protein; znuB (Tnap_0755): Zinc uptake ABC transport system, permease protein; znuR (Tnap_0756): predicted zinc uptake two-component system response regulator, OmpR family; znuS (Tnap_0757): predicted zinc uptake two-component system histidine kinase.

Biological process: Zinc homeostasis
Effector: Zinc ion, (Zn2+)
Regulator family: FUR
Regulator locus tag: Tnap_0752
Regulog: Zur - Thermotogales
